MNXR175593: NAD(P)+ nucleosidase

Reaction: ADP-beta-D-ribose (MNXM1104545) + nicotinamide (MNXM216) = NAD(P) (MNXM137) + H2O (WATER)
Not balanced or not checked.
Compounds:
- ADP-beta-D-ribose (MNXM1104545; chebi:191409), C15H23N5O14P2, charge 0, SMILES NC1=C2N=CN([C@@H]3O[C@H](COP(=O)(O)OP(=O)(O)OC[C@H]4O[C@@H](O)[C@H](O)[C@@H]4O)[C@@H](O)[C@H]3O)C2=NC=N1
- nicotinamide (MNXM216; chebi:17154), C6H6N2O, charge 0, SMILES NC(=O)C1=CC=CN=C1
- NAD(P) (MNXM137; metacycM:NAD-P-OR-NOP), C21H25N7O14P2*, charge -1, SMILES [*]O[C@@H]1[C@H](O)[C@@H](COP(=O)([O-])OP(=O)([O-])OC[C@H]2O[C@@H]([N+]3=CC=CC(C(N)=O)=C3)[C@H](O)[C@@H]2O)O[C@H]1N1C=NC2=C(N)N=CN=C21
- H2O (WATER; mnx:WATER), H2O, charge 0, SMILES [H]O[H]
EC numbers: 3.2.2.6 (ADP-ribosyl cyclase/cyclic ADP-ribose hydrolase)

The same reaction in each source database:
- ModelSEED rxn20264 (NAD(P)+ nucleosidase; NAD(P) nucleosidase; NAD(P)+ glycohydrolase; NAD(P)ase; NADP+-NUCLEOSIDASE-RXN.c; nicotinamide adenine dinucleotide (phosphate) glycohydrolase; nicotinamide adenine dinucleotide (phosphate) nucleosidase; triphosphopyridine nucleotidase): H2O + NAD-P-OR-NOP = Nicotinamide + ADPribose
